EC 1.1.3.4: glucose oxidase (BRENDA) (part 11 of 13)

Thermal stability (continued):
- 50 °C (the activity of the free enzyme decreases to 30% of the original value, the activity of the immobilized enzyme scarcely decreases); Bombyx mori [Demura 1989]
- 50 °C (the poly(methyl methacrylate)-bovine serum albumin particle-adsorbed GOx only loses 28% of its activity in comparison with a 64% activity loss of free GOx when it is incubated at 50°C for 35 h); Aspergillus niger [He 2009]
- 50 °C (the purified recombinant enzyme retains 90% activity at 50°C for 30 min); Aspergillus niger [Meng 2014]
- 50 °C (up to, immobilized enzyme); Aspergillus niger [Szajani 1987]
- 50 °C (up to, native and deglycosylated enzyme); Aspergillus niger [Kalisz 1990]
- 50-60 °C (at pH 6.0 and at 50°C, the half life of the enzyme is about 20 h, thermal denaturation is observed above 60°C); Aspergillus niger [Courjean 2011]
- 50-70 °C (the half-life is diminished from 210 min at 50°C to 0.61 min at 70°C, the inactivation rate constant decreases by up to 50% at temperatures between 50 and 70°C in the presence of 0.6 M trehalose); Aspergillus niger [Paz-Alfaro 2009]
- 54 °C (after 6 h of incubation the percentage of activity is 11%); Goffeauzyma gastrica [Yuivar 2017]
- 55 °C (bound to Blue Dextran, in the absence of added FAD, 20% activity retained after 3 h); Aspergillus niger [Solomon 1981]
- 55 °C (half-life: 8.89 h); Aspergillus niger [Jagathy 2017]
- 55 °C (inactivation above); Penicillium janthinellum [Kozhukharova 1988]
- 55 °C (native and carbohydrate-depleted enzyme, inactivation above); Aspergillus niger [Takegawa 1989]
- 55 °C (purified dimeric enzyme, pH 5.8, stable up to, rapid inactivation above, the enzyme forms aggregates at incubation temperatures above 55°C, overview); Aspergillus niger [Sattari 2013]
- 55 °C (purified enzyme, retains 57 % activity after 180 min); Aspergillus niger [Jithendar 2015]
- 55 °C (the commercially available enzyme is more stable than the BTL wild-type strain enzyme); Aspergillus niger [Hatzinikolaou 1996]
- 55.8 °C (transition temperature is independent of the protein concentration. The thermally denatured enzyme is a compact structure, a form of molten globule-like apoenzyme); Aspergillus niger [Zoldak 2004]
- 56 °C (half-life of native enzyme without additive: 86 min, half-life of enzyme in presence of lysozyme: 322 min, half-life of enzyme in presence of 1 M NaCl: 1806 min, half-life of enzyme in presence of 0.2 M K2SO4: 1446 min); Aspergillus niger [Gouda 2003]
- 59 °C (midpoint for thermal inactivation of residual activity and dissocation of FAD); Aspergillus niger [Gouda 2003]
- 60 °C (2 h, stable, insoluble enzyme complex); Aspergillus niger [Jan 2006]
- 60 °C (affinity-layered preparation retains 55% of the original activity after 2 h of preincubation, soluble enzyme loses almost 80% activity in 15 min); Aspergillus niger [Jan 2004]
- 60 °C (complete inactivation); cellular organism [Schepartz 1964]
- 60 °C (half-life of native enzyme without additive: 13 min, half-life of enzyme in presence of lysozyme: 46 min, half-life of enzyme in presence of 1 M NaCl: 434 min, half-life of enzyme in presence of 0.2 M K2SO4: 308 min); Aspergillus niger [Gouda 2003]
- 60 °C (half-life: 1.38 h); Aspergillus niger [Jagathy 2017]
- 60 °C (purified enzyme, residual activity after 10 min is 32.9% for the wild-type enzyme and 14.7% for enzyme mutant M12); Aspergillus niger [Kovacevic 2014]
- 60 °C (t1/2: 10.5 min (wild-type enzyme), 9.0 (mutant enzyme T30V/I94V/A162T), 11.74 (mutant enzyme T30V/I94V/A162T/R537K/M556V), 15.75 (mutant enzyme T30V/R37K/I94V/V106I/A162T/M556V)); Aspergillus niger [Petrovic 2017]
- 60 °C (t1/2: 60 min); Aspergillus niger [Kalisz 1991]
- 62 °C (midpoint for loss of secondary and tertiary structure); Aspergillus niger [Gouda 2003]
- 63 °C (half-life of native enzyme without additive: 7.5 min, half-life of enzyme in presence of lysozyme: 24 min, half-life of enzyme in presence of 1 M NaCl: 146 min, half-life of enzyme in presence of 0.2 M K2SO4: 62 min); Aspergillus niger [Gouda 2003]
- 65 °C (50 min, stable); Aspergillus tubingensis [Kriaa 2020b]
- 65 °C (completely inactive); Talaromyces variabilis [Garzillo 1995]
- 65 °C (half-life: 27.4 min); Aspergillus niger [Jagathy 2017]
- 65 °C (purified enzyme, loss of 50% activity after 27 min); Aspergillus niger [Jithendar 2015]
- 65 °C (soluble enzyme: inactivation, mycelia-bound: 85% activity retained); Aspergillus sp. [Karube 1977]
- 65 °C (the commercially available enzyme is more stable than the BTL wild-type strain enzyme); Aspergillus niger [Hatzinikolaou 1996]
- 67 °C (half-life of native enzyme without additive: 4.5 min, half-life of enzyme in presence of lysozyme: 12 min, half-life of enzyme in presence of 1 M NaCl: 58 min, half-life of enzyme in presence of 0.2 M K2SO4: 27.5 min); Aspergillus niger [Gouda 2003]
- 70 °C (completely inactivated after 15 min in the absence of glucose and 50% inactivated in the presence of glucose); Talaromyces purpureogenus [Nakamatsu 1975]
- 70 °C (inmobilized enzyme, more than 60% of the activity remains); Bombyx mori [Demura 1989]
- 70 °C (native GOx retains 48% activity after 10 min, the bioactivity is completely lost after 1 h at 70°C. The bioactivity of the enzyme-polymer conjugates (GOx-PPEG-A, GOx-PAA, GOx-PMA and GOx-PTBA) only slowly declines, GOx-PPEG-A, GOx-PAA, GOx-PMA and GOx-PTBA retain about 61%, 67%, 79%, and 73%, after 10 min and 28%, 24%, 35%, and 37% after 1 h, respectively, at 70°C. The four polymers, hydrophilic or hydrophobic, improve the thermal stability of enzyme GOx. Enzyme modified by hydrophobic polymers (PMA and PTBA) exhibit better thermal stability than that modified by hydrophilic ones (PPEG-A and PAA)); Aspergillus niger [Xu 2017]
- 70 °C (purified enzyme, inactivation); Aspergillus niger [Jithendar 2015]
- 70 °C (stable for 120 min); Pleurotus ostreatus [Shin 1993]
- 70 °C (t1/2: 5 min); Aspergillus niger [Kalisz 1991]
- 72.4 °C (denaturation point of native enzyme); Aspergillus niger [Nakamura 1976]
- 72.8 °C (denaturation point of periodate-oxidized enzyme); Aspergillus niger [Nakamura 1976]
- 73 °C (70% loss of activity after 60 min); Pleurotus ostreatus [Shin 1993]
- 75 °C (purified recombinant free enzyme, loss of 50% activity); Aspergillus niger [Balistreri 2016]
- 80 °C (at 240 MPa and 80.0°C, the first order rate constant of inactivation (k(inact)) of aniline-modified enzyme is 0.02/min, or 3.7 times smaller than for the native enzyme, while the k(inact) for benzoate-modified enzyme is 0.26/min, or 2.8times smaller than for the native enzyme at the same temperature. At 240 MPa and 80.0°C, the k(inact) of the aniline-modified enzyme is 69times smaller than the k(inact) of native enzyme (15.3/min) at 0.1 MPa and 80.0°C); Aspergillus niger [Halalipour 2020]
- 80 °C (purified recombinant immobilizedenzyme, loss of 50% activity); Aspergillus niger [Balistreri 2016]
- 80 °C (the pure enzyme is inactive at 80°C, thermal resistance is high only at pH 7.0); Aspergillus niger [Altikatoglu 2010]

Stability:
- 3°C, little loss of activity, 3 years; Aspergillus niger [Pazur 1966]
- 4.0 M urea, immunoaffinity-layered preparation retains 87% of original activity after 2 h and 40% of activity after 24 h of incubation, whereas the soluble enzyme loses all of its activity within 1 h of preincubation; Aspergillus niger [Jan 2004]
- after immobilization of the oxidized GOX with silver nanoparticles, the Km and Vmax of the immobilization enzyme remarkably reduce and increase, respectively. While the bioconjugate is stable in lower temperatures and also in neutral to basic pH, the enzymatic activity of the bioconjugate slightly decreases in higher temperature; Aspergillus niger [Hashemifard 2010]
- Ca2+ and Mg2+ at 1 M induce compaction of the native conformation of the enzyme, and the enzyme shows a higher stability as compared to the native enzyme against urea denaturation, Ca2+ and Mg2+ at concentrations above 2 M induce dissociation of the native dimeric enzyme, resulting in stabilization of the enzyme monomer, 3 M Ca2+-stabilized monomer retains about 70% secondary structure present in the native enzyme dimer, however there is a complete loss of cooperative interactions between these secondary structural elements present in the enzyme; Aspergillus niger [Akhtar 2002]
- chemical denaturation by 6.67 M guanidine HCl is accompanied by dissociation of the homodimeric enzyme into monomers; Aspergillus niger [Zoldak 2004]
- comparative stability of insoluble complexes of enzyme obtained with concanavalin A and glycosyl-specific polyclonal antibodies, overview; Aspergillus niger [Jan 2006]
- comparison of stability immobilized on various materials; Aspergillus niger [Constantinides 1973]
- D2O stabilizes; Aspergillus niger [Ye 1988]
- divalent cations such as Ba2+, Ca2+ and Mg2+ have a slightly negative effect on stability; Aspergillus niger [Ye 1988]
- encapsulation of the enzyme in the liposomes composed of 1-palmitoyl-2-oleoyl-sn-glycero-3-phosphocholine increases the enzyme stability through its decreased inhibition because of H2O2 produced in glucose oxidation; Aspergillus niger [Yoshimoto 2004]
- freezing/thawing, stable; Aspergillus niger [Takegawa 1989]
- high hydrostatic pressure stabilizes the aniline-, and benzoate-modified glucose oxidase at 69.1-80°C compared to atmospheric pressure. At 240 MPa and 80.0°C, the first order rate constant of inactivation (k(inact)) of aniline-modified enzyme is 0.02/min, or 3.7 times smaller than for the native enzyme, while the k(inact) for benzoate-modified enzyme is 0.26/min, or 2.8times smaller than for the native enzyme at the same temperature. At 240 MPa and 80.0°C, the k(inact) of the aniline-modified enzyme is 69times smaller than the k(inact) of native enzyme (15.3/min) at 0.1 MPa and 80.0°C. The combination of high hydrostatic pressure and hydrophobic modification makes more thermostable; Aspergillus niger [Halalipour 2020]
- K2SO4 enhances the thermal stability by primarily strengthening the hydrophobic interactions and makes the holoenzyme a more compact dimeric structure; Aspergillus niger [Gouda 2003]
- KCl stabilizes; Aspergillus niger [Ye 1988]
- low temperature ultrasonic processing of GOx (23 kHz at 4°C) does not appreciably compromise bioactivity; Aspergillus niger [Guiseppi-Elie 2009]
- most stable, highly active and high-yield glucose oxidase preparations are optained by assembling the enzyme on small amounts of immunoaffinity support using glycosyl-specific polyclonal antibodies; Aspergillus niger [Jan 2004]
- NaCl stabilizes; Aspergillus niger [Ye 1988]
- protein/water interfacial tension as a critical physicochemical attribute of excipients that is crucial for increasing enzyme kinetic stability; Aspergillus niger [Sedlak 2019]
- SDS, 1%, 30°C, pH 5.5, stable 30 h incubation; Aspergillus niger [Nakamura 1976]
- SDS, 1.5%, 2-mercaptoethanol, 55°C, residual activity: 24%; Aspergillus niger [Tsuge 1975]
- SDS, 5%, stable to; Aspergillus niger [Takegawa 1989]
- stabilita to 4 M urea of soluble and insoluble enzyme complexes, overview; Aspergillus niger [Jan 2006]
- the activity of glucose oxidase is retained for more than three days in the water pool of the microemulsion, while a 30% loss in activity of the enzyme occurs in aqueous medium during that period; Aspergillus niger [Gupta 2003]
- the complexation between GOX, chitosan, and calcium alginate stabilizes the enzyme, GOX retains its integrity upon adsorption to calcium alginate gel beads during the coating and after release from alginate/chitosan microsphere; Aspergillus niger [Liu 2009]
- the enzyme shows a pH-dependent response to the high pressure homogenization treatment, with reduction or maintenance of activity at pH 4.5-6.0 and a remarkable activity increase (30-300%) at pH 6.5 at all tested temperatures. i.e. 15°C, 50°C and 75°C. The enzyme's thermal tolerance is reduced due to high pressure homogenization treatment and the storage for 24 h at high temperatures of 50°C and 75°C also causes a reduction of activity; Aspergillus niger [Tribst 2014]
- the enzyme stability is not influenced by physiological concentration of sodium chloride (140 mM); Aspergillus niger, Penicillium amagasakiense [Courjean 2011]
- the maximum enzymatic activity of copolymer-conjugated GOD (poly(N-isopropylacrylamide-co-methacrylic acid-co-octadecylacrylate)-conjugated GOD) is about 40-55% of that of native GOD; Aspergillus niger [Jo 2009]
- the poly(methyl methacrylate)-bovine serum albumin particle-adsorbed GOx can retain at least 80% of the free enzyme activity; Aspergillus niger [He 2009]
- the stabilization of the enzyme by NaCl and lysozyme is primarily the result of charge neutralization; Aspergillus niger [Gouda 2003]
- urea: 7 M, 5 min, activity fully restored; Aspergillus niger [Nakamura 1976]

Storage:
- -15°C crystalline suspension, stable for at least 8 years; Penicillium amagasakiense [Bentley 1963]
- -20°C, lyophilised enzyme, minimum of 6 months, remains stable; Aspergillus niger [Bankar 2009]
- -20°C, purified enzyme, 6 months without addition of additives, complete stable, no loss of activity; Aspergillus niger [Jithendar 2015]
- -20°C, purified thioaniline-functionalized enzyme, at least three months, no noticeable degradation in its activity; Aspergillus niger [Bahshi 2008]
- 0°C, as a solid, stable for at least 2 years; Aspergillus niger, Penicillium amagasakiense [Bentley 1963]
- 3°C, purified enzyme, several years; Aspergillus niger [Pazur 1966]
- 4-5°C, immobilized, 90% activity retained, 8 months; Penicillium janthinellum [Kozhukharova 1988]
- 4°C, immobilized, 11% loss of activity, 1 year; Aspergillus niger [Szajani 1987]
- 4°C, immobilized, 3 months; Aspergillus sp. [Karube 1977]
- 4°C, immobilized, membrane in dried state, more than 12 months; Bombyx mori [Demura 1989]
- 4°C, lyophilized enzyme, no loss of activity after 1 year, 10% loss of activity after 2 years; Aspergillus niger [Rogalski 1988]
- 4°C, more than 90% activity retained, 100 mM phosphate buffer, pH 7, immobilized, 4 months; Bombyx mori [Demura 1989]
- 4°C, purified recombinant enzyme in 100 mM sodium phosphate, pH 5.1, several months, no loss of activity; Aspergillus niger, Penicillium amagasakiense [Courjean 2011]
- 4°C, storage for 30 days with a retainment of 90% activity; Aspergillus niger [Kumar 2008]
- 50°C, purified recombinant immobilized GOx, up to 80% of initial activity is retained after 44 h 50°C, purified recombinant free GOx, loss of 90% of initial activity within 44 h, a further 120 h storage period at 9°C leads to partial denaturation and is not reversible; Aspergillus niger [Balistreri 2016]
- frozen, at least 1 week; Phanerodontia chrysosporium [Kelley 1988]
- lyophilized, over P2O5; Aspergillus niger [Tsuge 1975]
- native GOx retains 43% of its bioactivity after 10 days and completely loses activity within 30 days. The bioconjugates of GOx, i.e. GOx-PPEG-A, GOx-PAA, GOx-PMA and GOx-PTBA, still retain bioactivity of 57%, 53%, 59%, and 68%, respectively after 10 days. 27%, 26%, 39%, and 37% of their origin bioactivity are still maintained after 30 days, respectively. Their bioactivities are lost completely after 45 days, 50 days, 55 days, and 55 days for GOx-PPEG-A, GOx-PAA, and GOx-PMA and GOx-PTBA, respectively; Aspergillus niger [Xu 2017]
- reaction rate of free GOx in solution remained stable up to 50 days for all investigated pH values, followed by a dramatic decrease owing to enzyme deactivation; Aspergillus niger [Mecheri 2015]
- storage for 24 h at high temperatures of 50°C and 75°C causes a reduction of activity; Aspergillus niger [Tribst 2014]
- the lyophilized purified enzyme is stable at -20 °C for a minimum of 6 months.; Penicillium sp. [Simpson 2007]

Oxidation stability:
- immobilized enzyme, 50°C, half of GOx activity is retained in 40% v/v MeOH/acetate buffer; Aspergillus niger [Balistreri 2016]

Organic solvents:
- Acetone (2h, 37°C, 10-50%, inactivation of insoluble enzyme complexes, 50% acetone reduces the activity of the soluble enzyme by 62%, reduction of the activity of the soluble antibody-Con A-enzyme complex by 14-34%, overview); Aspergillus niger [Jan 2006]
- Acetone (50%, 37°C, 6 h, immunoeffinity immobilized enzyme preparation retains 72% of the original activity, soluble enzyme retains 18% of the initial activity); Aspergillus niger [Jan 2004]
- dimethylformamide (50%, 37°C, 6 h, immunoeffinity immobilized enzyme preparation retains 99% of the original activity, soluble enzyme retains 63% of the initial activity); Aspergillus niger [Jan 2004]
- dioxane (2h, 37°C, 10-50%, effects on soluble and insoluble enzyme complexes, overview); Aspergillus niger [Jan 2006]
- dioxane (50%, 37°C, 6 h, immunoeffinity immobilized enzyme preparation retains 99% of the original activity, soluble enzyme retains 63% of the initial activity); Aspergillus niger [Jan 2004]
- tetrahydrofuran (2h, 37°C, 10-50%, effects on soluble and insoluble enzyme complexes, overview); Aspergillus niger [Jan 2006]
- tetrahydrofuran (50%, 37°C, 6 h, immunoeffinity immobilized enzyme preparation retains 87% of the original activity, soluble enzyme retains 1% of the initial activity); Aspergillus niger [Jan 2004]

Crystal structure:
- crystal structure analysis, PDB ID 1GPE; Penicillium amagasakiense [Janati-Fard 2016]
- deglycosylation and purification to isoelectric homogeneity are important prerequisite steps to obtain crystals suitable for X-ray investigations. Crystals of the deglycosylated enzyme are reproducibly grown using ammonium sulfate as precipitant at pH 7.4 to 7.5. Crystals diffract to at least 2.0 A resolution and belong to the orthorhombic space group P2(1)2(1)2(1), with refined lattice constants of a = 59.3 A, b = 136.3 A and c = 156.7 A. Crystallized as a complex with the coenzyme FAD; Penicillium amagasakiense [Hendle 1992]
- native wild-type enzyme, hanging-drop vapor diffusion method at 4 °C by mixing equal volumes of 14 mg/mL AldO solution in 50 mM potassium phosphate buffer, pH 7.5, with reservoir solutions containing 0.1 M MES/HCl, pH 6.5, 0.2 M MgCl2 and 18-20% w/v PEG4000, 3-4 days, substrate incorporation by soaking the wild-type AldO crystals in a solution consisting of 0.1 M MES/HCl, pH 6.5, 0.2 M MgCl2, 25% w/v PEG 4000, 17.5% sucrose, and 25 mM substrate for 3 h, X-ray diffraction structure determination and analysis at 1.1-1.9 A resolution; Streptomyces coelicolor [Forneris 2008]
- of the partially deglycosylated enzyme, crystal structure determined by isomorphous replacement and refined to 2.3 A resolution; Aspergillus niger [Hecht 1993a]
- structure refined at 1.9 A resolution to an R value of 19.0%; Aspergillus niger [Wohlfahrt 1999]
- tertiary structure determined by x-ray crystallography; Aspergillus niger [Hecht 1993b]
- the enzyme crystallizes from 1.3 M ammonium sulfate, 100 mM citrate/phosphate buffer pH 7.4 in the orthorhombic space group P212121, with unit-cell dimensions a = 57.6, b = 132.1, c = 151.3 A and one dimeric molecule per asymmetric unit. The structure is determined by molecular replacement and refined at 1.8 A resolution to an R value of 16.4%; Penicillium amagasakiense [Wohlfahrt 1999]
- vapor diffusion sitting drop method; Aspergillus niger [Petrovic 2017]

References:
[Kelley 1988] Kelley, R.L.; Reddy, C.A. Glucose oxidase of Phanerochaete chrysosporium (1988), Methods Enzymol., 161, 307-316.
[Demura 1989] Demura, M.; Asakura, T. Immobilization of glucose oxidase with Bombyx mori silk fibroin by only stretching treatment and its application to glucose sensor (1989), Biotechnol. Bioeng., 33, 598-603.
[Takegawa 1989] Takegawa, K.; Fujiwara, K.; Iwahara, S.; Yamamoto, K.; Tochikura, T. Effect of deglycosylation of N-linked sugar chains on glucose oxidase from Aspergillus niger (1989), Biochem. Cell Biol., 67, 460-464.
[Rogalski 1988] Rogalski, J.; Fiedurek, J.; Szczordrak, J.; Kapusta, K.; Leonowicz, A. Optimization of glucose oxidase synthesis in submerged cultures of Aspergillus niger G-13 mutant (1988), Enzyme Microb. Technol., 10, 508-511.
[Ye 1988] Ye, W.N.; Combes, D.; Monsan, P. Influence of additives on the thermostability of glucose oxidase (1988), Enzyme Microb. Technol., 10, 498-502.
[Kozhukharova 1988] Kozhukharova, A.; Kirova, N.; Popova, Y.; Batsalova, K. Properties of glucose oxidase immobilized in gel of polyvinylalcohol (1988), Biotechnol. Bioeng., 32, 245-248.
[Szajani 1987] Szajani, B.; Molnar, A.; Klamar, G.; Kalman, M. Preparation, characterization, and potential application of an immobilized glucose oxidase (1987), Appl. Biochem. Biotechnol., 14, 37-47.
[Solomon 1981] Solomon, B.; Lotan, N.; Katchalski-Katzir, E. Interaction of glucose oxidase with blue dextran (1981), J. Chromatogr., 215, 121-129.
[Karube 1977] Karube, I.; Hirano, K.I.; Suzuki, S. Glucose oxidase pellets (1977), Biotechnol. Bioeng., 19, 1233-1238.
[Nakamura 1976] Nakamura, S.; Hayashi, S.; Koga, K. Effect of periodate oxidation on the structure and properties of glucose oxidase (1976), Biochim. Biophys. Acta, 445, 294-308.
[Tsuge 1975] Tsuge, H.; Natsuaki, O.; Ohashi, K. Purification, properties, and molecular features of glucose oxidase from Aspergillus niger (1975), J. Biochem., 78, 835-843.
[Constantinides 1973] Constantinides, A.; Vieth, W.R.; Fernandes, P.M. Characterization of glucose oxidase immobilized on collagen (1973), Mol. Cell. Biochem., 1, 127-133.
[Pazur 1966] Pazur, J.H. Glucose oxidase from Aspergillus niger (1966), Methods Enzymol., 9, 82-87.
[Bentley 1963] Bentley, R. Glucose oxidase (1963), The Enzymes, 2nd Ed. (Boyer, P. D. , Lardy, H. , Myrbäck, K. , eds. ), 7, 567-586.
[Nakamatsu 1975] Nakamatsu, T.; Akamatsu, T.; Miyajima, R.; Shio, I. Microbial production of glucose oxidase (1975), Agric. Biol. Chem., 39, 1803-1811.
[Kalisz 1990] Kalisz, H.M.; Hecht, H.J.; Schomburg, D.; Schmid, R.D. Crystallization and preliminary X-ray diffraction studies of a deglycosylated glucose oxidase from Aspergillus niger (1990), J. Mol. Biol., 213, 207-209.
[Schepartz 1964] Schepartz, A.I.; Subers, M.H. Glucose oxidase of honey. I. Purification and some general properties of the enzyme (1964), Biochim. Biophys. Acta, 85, 228-237.
[Hecht 1993a] Hecht, H.J.; Kalisz, H.M.; Hendle, J.; Schmid, R.D.; Schomburg, D. Crystal structure of glucose oxidase from Aspergillus niger refined at 2.3 A resolution (1993), J. Mol. Biol., 229, 153-172.
[Shin 1993] Shin, K.S.; Youn, H.D.; Han, Y.H.; Kang, S.O.; Hah, Y.C. Purification and characterization of D-glucose oxidase from white-rot fungus Pleurotus ostreatus (1993), Eur. J. Biochem., 215, 747-752.
[Garzillo 1995] Garzillo, A.M.V.; Di Paolo, S.; Fenice, M.; Petruccioli, M.; Buonocore, V.; Federici, F. Production, purification and characterization of glucose oxidase from Penicillium variabile P16 (1995), Biotechnol. Appl. Biochem., 22, 169-178.
[Hatzinikolaou 1996] Hatzinikolaou, D.G.; Hansen, O.C.; Macris, B.J.; Tingey, A.; Kekos, D.; Goodenough, P.; Stougaard, P. A new glucose oxidase from Aspergillus niger: characterization and regulation studies of enzyme and gene (1996), Appl. Microbiol. Biotechnol., 46, 371-381.
[Akhtar 2002] Akhtar, M.S.; Ahmad, A.; Bhakuni, V. Divalent cation induced changes in structural properties of the dimeric enzyme glucose oxidase: dual effect of dimer stabilization and dissociation with loss of cooperative interactions in enzyme monomer (2002), Biochemistry, 41, 7142-7149.
[Yoshimoto 2004] Yoshimoto, M.; Miyazaki, Y.; Sato, M.; Fukunaga, K.; Kuboi, R.; Nakao, K. Mechanism for high stability of liposomal glucose oxidase to inhibitor hydrogen peroxide produced in prolonged glucose oxidation (2004), Bioconjug. Chem., 15, 1055-1061.
[Jan 2004] Jan, U.; Husain, Q. Preparation of a highly stable, very active and high-yield multilayered assembly of glucose oxidase using carbohydrate-specific polyclonal antibodies (2004), Biotechnol. Appl. Biochem., 39, 233-239.
[Gupta 2003] Gupta, S.; Mukhopadhyay, L.; Moulik, S.P. Kinetics in microemulsion V. Glucose oxidase catalyzed oxidation of beta-D-glucose in aqueous, micellar and water-in-oil microemulsion media (2003), Indian J. Biochem. Biophys., 40, 340-349.
[Gouda 2003] Gouda, M.D.; Singh, S.A.; Rao, A.G.; Thakur, M.S.; Karanth, N.G. Thermal inactivation of glucose oxidase. Mechanism and stabilization using additives (2003), J. Biol. Chem., 278, 24324-24333.
[Zoldak 2004] Zoldak, G.; Zubrik, A.; Musatov, A.; Stupak, M.; Sedlak, E. Irreversible thermal denaturation of glucose oxidase from Aspergillus niger is the transition to the denatured state with residual structure (2004), J. Biol. Chem., 279, 47601-47609.
[Simpson 2007] Simpson, C.; Jordaan, J.; Gardiner, N.S.; Whiteley, C. Isolation, purification and characterization of a novel glucose oxidase from Penicillium sp. CBS 120262 optimally active at neutral pH (2007), Protein Expr. Purif., 51, 260-266.
[Jan 2006] Jan, U.; Khan, A.A.; Husain, Q. A study on the comparative stability of insoluble complexes of glucose oxidase obtained with concanavalin A and specific polyclonal antibodies (2006), World J. Microbiol. Biotechnol., 22, 1033-1039.
[Kumar 2008] Kumar, J.; DSouza, S.F. Preparation of PVA membrane for immobilization of GOD for glucose biosensor (2008), Talanta, 75, 183-188.
[Bahshi 2008] Bahshi, L.; Frasconi, M.; Tel-Vered, R.; Yehezkeli, O.; Willner, I. Following the biocatalytic activities of glucose oxidase by electrochemically cross-linked enzyme-Pt nanoparticles composite electrodes (2008), Anal. Chem., 80, 8253-8259.
[Forneris 2008] Forneris, F.; Heuts, D.; Delvecchio, M.; Rovida, S.; Fraaije, M.; Mattevi, A. Structural analysis of the catalytic mechanism and stereoselectivity in Streptomyces coelicolor alditol oxidase (2008), Biochemistry, 47, 978-985.
[Bankar 2009] Bankar, S.B.; Bule, M.V.; Singhal, R.S.; Ananthanarayan, L. Glucose oxidase - an overview (2009), Biotechnol. Adv., 27, 489-501.
[Jo 2009] Jo, S.M.; Lee, H.Y.; Kim, J.C. Glucose-sensitivity of liposomes incorporating conjugates of glucose oxidase and poly(N-isopropylacrylamide-co-methacrylic acid-co-octadecylacrylate) (2009), Int. J. Biol. Macromol., 45, 421-426.
[Paz-Alfaro 2009] Paz-Alfaro, K.J.; Ruiz-Granados, Y.G.; Uribe-Carvajal, S.; Sampedro, J.G. Trehalose-mediated thermal stabilization of glucose oxidase from Aspergillus niger (2009), J. Biotechnol., 141, 130-136.
[Guiseppi-Elie 2009] Guiseppi-Elie, A.; Choi, S.; Geckeler, K. Ultrasonic processing of enzymes: Effect on enzymatic activity of glucose oxidase (2009), J. Mol. Catal. B, 58, 118-123.
[He 2009] He, C.; Liu, J.; Xie, L.; Zhang, Q.; Li, C.; Gui, D.; Zhang, G.; Wu, C. Activity and thermal stability improvements of glucose oxidase upon adsorption on core-shell PMMA-BSA nanoparticles (2009), Langmuir, 25, 13456-13460.
[Liu 2009] Liu, Q.; Rauth, A.M.; Liu, J.; Babakhanian, K.; Wang, X.; Bendayan, R.; Wu, X.Y. Characterization of a microsphere formulation containing glucose oxidase and its in vivo efficacy in a murine solid tumor model (2009), Pharm. Res., 26, 2343-2357.
[Hashemifard 2010] Hashemifard, N.; Mohsenifar, A.; Ranjbar, B.; Allameh, A.; Lotfi, A.S.; Etemadikia, B. Fabrication and kinetic studies of a novel silver nanoparticles-glucose oxidase bioconjugate (2010), Anal. Chim. Acta, 675, 181-184.
[Altikatoglu 2010] Altikatoglu, M.; Basaran, Y.; Arioz, C.; Ogan, A.; Kuzu, H. Glucose oxidase-dextran conjugates with enhanced stabilities against temperature and pH (2010), Appl. Biochem. Biotechnol., 160, 2187-2197.
[Courjean 2011] Courjean, O.; Mano, N. Recombinant glucose oxidase from Penicillium amagasakiense for efficient bioelectrochemical applications in physiological conditions (2011), J. Biotechnol., 151, 122-129.
[Wohlfahrt 1999] Wohlfahrt, G.; Witt, S.; Hendle, J.; Schomburg, D.; Kalisz, H.M.; Hecht, H.J. 1.8 and 1.9 A resolution structures of the Penicillium amagasakiense and Aspergillus niger glucose oxidases as a basis for modelling substrate complexes (1999), Acta Crystallogr. Sect. D, 55, 969-977.
[Kalisz 1991] Kalisz, H.M.; Hecht, H.J.; Schomburg, D.; Schmid, R.D. Effects of carbohydrate depletion on the structure, stability and activity of glucose oxidase from Aspergillus niger (1991), Biochim. Biophys. Acta, 1080, 138-142.
[Hecht 1993b] Hecht, H.J.; Schomburg, D.; Kalisz, H.; Schmid, R.D. The 3D structure of glucose oxidase from Aspergillus niger. Implications for the use of GOD as a biosensor enzyme (1993), Biosens. Bioelectron., 8, 197-203.
[Hendle 1992] Hendle, J.; Hecht, H.J.; Kalisz, H.M.; Schmid, R.D.; Schomburg, D. Crystallization and preliminary X-ray diffraction studies of a deglycosylated glucose oxidase from Penicillium amagasakiense (1992), J. Mol. Biol., 223, 1167-1169.
[Mecheri 2015] Mecheri, B.; De Porcellinis, D.; Campana, P.T.; Rainer, A.; Trombetta, M.; Marletta, A.; Oliveira, O.N.; Licoccia, S. Tuning structural changes in glucose oxidase for enzyme fuel cell applications (2015), ACS Appl. Mater. Interfaces, 7, 28311-28318 .
[Balistreri 2016] Balistreri, N.; Gaboriau, D.; Jolivalt, C.; Launay, F. Covalent immobilization of glucose oxidase on mesocellular silica foams Characterization and stability towards temperature and organic solvents (2016), J. Mol. Catal. B, 127, 26-33 .
[Janati-Fard 2016] Janati-Fard, F.; Housaindokht, M.; Monhemi, H. Investigation of structural stability and enzymatic activity of glucose oxidase and its subunits (2016), J. Mol. Catal. B, 134, 16-24 .
[Xu 2017] Xu, G.; Xu, Y.; Li, A.; Chen, T.; Liu, J. Enzymatic bioactivity investigation of glucose oxidase modified with hydrophilic or hydrophobic polymers via in situ RAFT polymerization (2017), J. Polym. Sci. A, 55, 1289-1293 .
[Meng 2014] Meng, Y.; Zhao, M.; Yang, M.; Zhang, Q.; Hao, J.; Meng, Y. Production and characterization of recombinant glucose oxidase from Aspergillus niger expressed in Pichia pastoris (2014), Lett. Appl. Microbiol., 58, 393-400 .
[Kovacevic 2014] Kovacevic, G.; Blazic, M.; Draganic, B.; Ostafe, R.; Gavrovic-Jankulovic, M.; Fischer, R.; Prodanovic, R. Cloning, heterologous expression, purification and characterization of M12 mutant of Aspergillus niger glucose oxidase in yeast Pichia pastoris KM71H (2014), Mol. Biotechnol., 56, 305-311 .
[Tribst 2014] Tribst, A.A.; Cota, J.; Murakami, M.T.; Cristianini, M. Effects of high pressure homogenization on the activity, stability, kinetics and three-dimensional conformation of a glucose oxidase produced by Aspergillus niger (2014), PLoS ONE, 9, e103410 .
[Jithendar 2015] Jithendar, T.; Sairam, K.; Verma, V. Research journal of pharmaceutical, biological and chemical sciences purification, characterization, thermostability and shelf life studies of glucose oxidase from Aspergillus niger PIL7 (2015), Res. J. Pharm. Biol. Chem. Sci., 6, 1666-1678 .
[Sattari 2013] Sattari, Z.; Pourfaizi, H.; Dehghan, G.; Amani, M.; Moosavi-Movahedi, A. Thermal inactivation and conformational lock studies on glucose oxidase (2013), Struct. Chem., 24, 1105-1110 .
[Yuivar 2017] Yuivar, Y.; Barahona, S.; Alcaino, J.; Cifuentes, V.; Baeza, M. Biochemical and thermodynamical characterization of glucose oxidase, invertase, and alkaline phosphatase secreted by antarctic yeasts (2017), Front. Mol. Biosci., 4, 86 .
[Petrovic 2017] Petrovic, D.; Frank, D.; Kamerlin, S.C.L.; Hoffmann, K.; Strodel, B. Shuffling active site substate populations affects catalytic activity the case of glucose oxidase (2017), ACS Catal., 7, 6188-6197 .
[Kriaa 2020b] Kriaa, M.; Hammami, I.; Sahnoun, M.; Azebou, M.; Triki, M.; Kammoun, R. Purification, biochemical characterization and antifungal activity of a novel Aspergillus tubingensis glucose oxidase steady on broad range of pH and temperatures (2020), Bioprocess Biosyst. Eng., 38, 2155-2166 .
[Halalipour 2020] Halalipour, A.; Duff, M.R.; Howell, E.E.; Reyes-De-Corcuera, J.I. Catalytic activity and stabilization of phenyl-modified glucose oxidase at high hydrostatic pressure (2020), Enzyme Microb. Technol., 137, 109538 .
[Sedlak 2019] Sedlak, E.; Sedlakova, D.; Marek, J.; Hancar, J.; Garajova, K.; Zoldak, G. Ion-specific protein/water interface determines the Hofmeister effect on the kinetic stability of glucose oxidase (2019), J. Phys. Chem. B, 123, 7965-7973 .
[Jagathy 2017] Jagathy, K.; Kalpana, K.; Rajeshkumar, S. Production, optimization, characterization and immobilization of glucose oxidase from Aspergillus species (2017), Res. J. Pharm. Technol., 10, 1924-1928 .